P2RY6: pathway-derived functional interactions
Reactome functional interaction network. Organism: Homo sapiens.

- P2RY6 is acted on by [catalysis, shared input] CYSLTR1, CYSLTR2.
- P2RY6 is functionally linked, without direction, to [same complex, shared input] GNA11, GNA14, GNA15, GNAQ, GNB1, GNG2.